Reaction: NADH (MNXM10) + decanal (MNXM7260) = (1S,2R,4R)-neoisodihydrocarveol (MNXM4905) + NAD(+) (MNXM8)
Not balanced or not checked.
Compounds:
- NADH (MNXM10; chebi:57945), C21H27N7O14P2, charge -2, SMILES NC(=O)C1=CN([C@@H]2O[C@H](COP(=O)([O-])OP(=O)([O-])OC[C@H]3O[C@@H](N4C=NC5=C4N=CN=C5N)[C@H](O)[C@@H]3O)[C@@H](O)[C@H]2O)C=CC1
- decanal (MNXM7260; chebi:31457), C10H20O, charge 0, SMILES CCCCCCCCCC=O
- (1S,2R,4R)-neoisodihydrocarveol (MNXM4905; chebi:50232), C10H18O, charge 0, SMILES C=C(C)[C@@H]1CC[C@H](C)[C@H](O)C1
- NAD(+) (MNXM8; chebi:57540), C21H26N7O14P2, charge -1, SMILES NC(=O)C1=CC=C[N+]([C@@H]2O[C@H](COP(=O)([O-])OP(=O)([O-])OC[C@H]3O[C@@H](N4C=NC5=C4N=CN=C5N)[C@H](O)[C@@H]3O)[C@@H](O)[C@H]2O)=C1

The same reaction in each source database:
- ModelSEED: NAD + 3 H+ + (1S,2R,4R)-Neoiso-dihydrocarveol = NADH + Decanal

Names: alcohol dehydrogenase [NAD(P)+]; ALCOHOL-DEHYDROGENASE-NADP+-RXN.c.metaexp.CPD-10031_CPD-8490_NAD_NADH; alcohol dehydrogenase [NAD(P)]; alcohol:NAD(P)+ oxidoreductase; aldehyde reductase (NADPH/NADH); retinal reductase; alcohol dehydrogenase [NAD(P)(+)]
EC numbers: 1.1.1.71 (alcohol dehydrogenase [NAD(P)(+)])
Source identifiers: ModelSEED rxn35799
MetaNetX MNXR181135
